Caption: Schematic of the possible role of ZmPTF1 in the crosstalk network of the abiotic stress response and root system development. This is a suggested working model of ZmPTF1 based on the morphological, physiological, promoter binding, and downstream gene expression analyses in this study and the literature. The expression of ZmPTF1 is induced by abiotic stresses such as drought and low-phosphate stress. ZmPTF1 could then bind to the G-box cis-element in the promoter of NCEDs to increase the synthesis of ABA and activate the ABA signalling pathway. Based on the promoter binding assay, ZmPTF1 could bind to the G-box cis-element in the promoter of CBF4, ATAF2/NAC81, NAC30, IAA3, WRKY, and MYB15 and dramatically increase the expression of these transcription factors. The stress response processes mediated by these genes were more active in the ZmPTF1 overexpression line compared with the WT. These transcription factors were shown to be positive regulators of the stress response and/or root growth and development. ZmPTF1 contributes to drought tolerance mainly by promoting root system development and activating the stress response pathways. (This figure is available in colour at JXB online.)
Paper: The bHLH family member ZmPTF1 regulates drought tolerance in maize by promoting root development and abscisic acid synthesis. Zhaoxia Li, et al. J Exp Bot. 2019 Oct 1;70(19):5471-5486. PMC6793450, F8
Pathway figure: Schematic of the possible role of ZmPTF1 in the crosstalk network of the abiotic stress response and root system development
